A KEGG ortholog group

## Pathways
* RNA degradation (map03018)

## Diseases
* FICUS syndrome (H02978)

## Functional classification
* KEGG Orthology (KO) > Brite Hierarchies > Protein families: genetic information processing > Messenger RNA biogenesis
* Messenger RNA biogenesis > Eukaryotic type > mRNA surveillance and transport factors > mRNA cycle factors > P-body specific factors
* Messenger RNA biogenesis > Eukaryotic type > mRNA degradation factors > 5'-3' decay > Lsm complex

Name of this ortholog: U6 snRNA-associated Sm-like protein LSm1
KEGG ortholog K12620
Symbol: LSM1

## Genes in model organisms
* Homo sapiens (human): LSM1
* Mus musculus (house mouse): Lsm1
* Drosophila melanogaster (fruit fly): LSm1
* Caenorhabditis elegans (nematode): lsm-1
* Saccharomyces cerevisiae (budding yeast): LSM1
* Arabidopsis thaliana (thale cress): LSM1A, LSM1B
* Rattus norvegicus (rat): Lsm1
* Danio rerio (zebrafish): lsm1
* Schizosaccharomyces pombe (fission yeast): lsm1
* Oryza sativa japonica (Japanese rice): 4335963

## Cross-references
* COG: COG1958

## References
* Mullen TE and Marzluff WF. Degradation of histone mRNA requires oligouridylation followed by decapping and simultaneous degradation of the mRNA both 5' to 3' and 3' to 5'. Genes Dev 22:50-65 (2008) doi:10.1101/gad.1622708
